Equation: 4-demethyl-7-[(3S)-3-amino-3-carboxypropyl]wyosine(37) in tRNA(Phe) + S-adenosyl-L-methionine = 7-[(3S)-3-amino-3-carboxypropyl]wyosine(37) in tRNA(Phe) + S-adenosyl-L-homocysteine + H(+)
Left side:
- 4-demethyl-7-[(3S)-3-amino-3-carboxypropyl]wyosine(37) in tRNA(Phe): GENERIC:10378; reactive part 4-demethyl-7-[(3S)-3-amino-3-carboxypropyl]wyosine 5'-phosphate residue (CHEBI:73550, position 37)
- S-adenosyl-L-methionine [S-adenosyl-L-methionine zwitterion]: CHEBI:59789; formula C15H23N6O5S, charge 1; SMILES C[S+](CC[C@H]([NH3+])C(=O)[O-])C[C@H]1O[C@@H](n2cnc3c(N)ncnc32)[C@H](O)[C@@H]1O
Right side:
- 7-[(3S)-3-amino-3-carboxypropyl]wyosine(37) in tRNA(Phe): GENERIC:10379; reactive part 7-[(3S)-3-amino-3-carboxypropyl]wyosine 5'-phosphate residue (CHEBI:73543, position 37)
- S-adenosyl-L-homocysteine [S-adenosyl-L-homocysteine zwitterion]: CHEBI:57856; formula C14H20N6O5S, charge 0; SMILES Nc1ncnc2c1ncn2[C@@H]1O[C@H](CSCC[C@H]([NH3+])C(=O)[O-])[C@@H](O)[C@H]1O
- H(+) [hydron]: CHEBI:15378; formula H, charge 1; SMILES [H+]
Reaction SMILES (left to right): *O[C@H]1[C@@H](O)[C@H](N2C=NC3=C2N/C2=N/C(C)=C(/CC[C@H]([NH3+])C(=O)[O-])N2C3=O)O[C@@H]1COP(*)(=O)[O-].C[S+](CC[C@H]([NH3+])C(=O)[O-])C[C@H]1O[C@@H](N2C=NC3=C2N=CN=C3N)[C@H](O)[C@@H]1O>>*O[C@H]1[C@@H](O)[C@H](N2C=NC3=C2N(C)/C2=N/C(C)=C(/CC[C@H]([NH3+])C(=O)[O-])N2C3=O)O[C@@H]1COP(*)(=O)[O-].NC1=NC=NC2=C1N=CN2[C@@H]1O[C@H](CSCC[C@H]([NH3+])C(=O)[O-])[C@@H](O)[C@H]1O.[H+]
Status: approved, chemically balanced.

Enzymes curated in Swiss-Prot (24 proteins, 20 organisms):
- Saccharomyces cerevisiae (strain ATCC 204508 / S288c) (Baker's yeast): TYW3 (P53177; physiological direction left-to-right; experimental; PMID:16642040)
- Aeropyrum pernix (strain ATCC 700893 / DSM 11879 / JCM 9820 / NBRC 100138 / K1): taw3 (Q9YDV3; by sequence model)
- Arabidopsis thaliana (Mouse-ear cress): At4g04670 (Q8W4K1)
- Archaeoglobus fulgidus (strain ATCC 49558 / DSM 4304 / JCM 9628 / NBRC 100126 / VC-16): taw3 (O28220; by sequence model)
- Bos taurus (Bovine): TYW3 (Q5E9U4; physiological direction left-to-right; by similarity)
- Danio rerio (Zebrafish) (Brachydanio rerio): tyw3 (Q6DHJ1; physiological direction left-to-right; by similarity)
- Homo sapiens (Human): TYW3 (Q6IPR3; physiological direction left-to-right; by similarity)
- Methanocaldococcus jannaschii (strain ATCC 43067 / DSM 2661 / JAL-1 / JCM 10045 / NBRC 100440) (Methanococcus jannaschii): taw3 (Q58905; by sequence model)
- Mus musculus (Mouse): Tyw3 (Q8BSA9; physiological direction left-to-right; by similarity)
- Oryza sativa subsp. japonica (Rice): Os07g0515000 (Q8H4D4)
- Pongo abelii (Sumatran orangutan) (Pongo pygmaeus abelii): TYW3 (Q5R5S9; physiological direction left-to-right; by similarity)
- Pyrococcus abyssi (strain GE5 / Orsay): taw3-1 (Q9V074; by sequence model); taw3-2 (Q9V1Y5; by sequence model)
- Pyrococcus furiosus (strain ATCC 43587 / DSM 3638 / JCM 8422 / Vc1): taw3-2 (Q8TZG0; by sequence model); taw3-1 (Q8U1V7; by sequence model)
- Pyrococcus horikoshii (strain ATCC 700860 / DSM 12428 / JCM 9974 / NBRC 100139 / OT-3): taw3-1 (O58796; by sequence model); taw3-2 (O59533; by sequence model)
- Saccharolobus solfataricus (strain ATCC 35092 / DSM 1617 / JCM 11322 / P2) (Sulfolobus solfataricus): taw3 (Q9UX16; by sequence model)
- Schizosaccharomyces pombe (strain 972 / ATCC 24843) (Fission yeast): tyw3 (Q9UTA5)
- Sus scrofa (Pig): TYW3 (Q19QT9; physiological direction left-to-right; by similarity)
- Thermococcus kodakarensis (strain ATCC BAA-918 / JCM 12380 / KOD1) (Pyrococcus kodakaraensis (strain KOD1)): taw3-2 (Q5JES6; by sequence model); taw3-1 (Q5JFK6; by sequence model)
- Thermococcus sibiricus (strain DSM 12597 / MM 739): taw3 (C6A5A3; by sequence model)
- Xenopus laevis (African clawed frog): tyw3 (Q641F8; physiological direction left-to-right; by similarity)

Literature: PMID:16642040

Enzyme classification: EC 2.1.1.282, tRNA(Phe) 7-[(3-amino-3-carboxypropyl)-4-demethylwyosine(37)-N(4)]-methyltransferase
Cross-references: MetaCyc RXN-14519; KEGG R10498
Rhea entry RHEA:36635.
